RHBDD1: pathway-derived functional interactions
Reactome functional interaction network. Organism: Homo sapiens.

- RHBDD1 is acted on by [expression control] GATA1, TAL1.